MNXR201596: reaction in the MetaNetX namespace

Reaction: PMF [side 1] + 2 nitrate [side 1] = PMF [side 2] + 2 nitrate [side 2]
Mass and charge balanced. Transport between compartments.
Compounds:
- PMF (MNXM01; mnx:PMF), H, charge 1, SMILES [H+]
- nitrate (MNXM732398; chebi:17632), NO3, charge -1, SMILES O=[N+]([O-])[O-]

The same reaction in each source database:
- Rhea 71539: 2 nitrate(out) + H(+)(out) = 2 nitrate(in) + H(+)(in)
